An enzyme class
Reactions measured:
- Phosphate + Acetyl-CoA <-> Coenzyme A + Acetyl phosphate

EC 2.3.1.8, phosphate acetyltransferase (SABIO-RK enzyme)
Other names: acetyl-CoA:phosphate acetyltransferase; phosphotransacetylase; phosphoacylase; PTA
Class: Transferases > Acyltransferases > Acyltransferases